A pathway in Homo sapiens.

How the pathway is wired:
- Linoleic acid is converted to Gamma-linolenic acid (catalysed by FADS2)
- Gamma-linolenic acid is converted to Dihomo-gamma-linolenic acid
- Dihomo-gamma-linolenic acid is converted to Arachidonic acid (catalysed by FADS1)
- Alpha-linolenic acid is converted to Eicosapentaenoic acid (catalysed by Elongase (FADS2, FADS1); dashed line)
- Eicosapentaenoic acid is converted to Arachidonic acid 5-hydroperoxide
- Eicosapentaenoic acid is converted to 12-HPEPE
- Eicosapentaenoic acid is converted to Docosahexaenoic acids (catalysed by Elongase (FADS2); dashed line)
- Arachidonic acid 5-hydroperoxide is converted to 15-HEPE
- 12-HPEPE is converted to 12-HEPE
- 12-HEPE is converted to 15-HEPE
- Arachidonic acid is converted to PGG2 (catalysed by Prostaglandin G/H synthase 2 (PTGS2))
- Arachidonic acid is converted to 5-HPETE (catalysed by 5-Lipoxygenase (ALOX5))
- Arachidonic acid is converted to 12-HPETE (catalysed by 12-Lipoxygenase (ALOX12))
- PGG2 is converted to PGH2
- PGH2 is converted to Prostanoids
- 5-HPETE is converted to LTA4
- LTA4 is converted to 5-HETE
- LTA4 is converted to Leukotrienes
- LTA4 is converted to LXA4 (catalysed by 12-Lipoxygenase (ALOX12))
- LTA4 is converted to LXB4 (catalysed by 15-Lipoxygenase (ALOX15))
- 5-HETE is converted to 15-HETE
- 12-HPETE is converted to 12-HETE
- 12-HETE is converted to 15-HETE

Members (6): FADS1, FADS2, PTGS2, ALOX5, ALOX12, ALOX15

Compounds: Arachidonic acid (CHEBI:15843), 12-HETE (CHEBI:19138), Dihomo-gamma-linolenic acid (Wikidata Q415398), 15-HEPE (HMDB0010209), Arachidonic acid 5-hydroperoxide (CHEBI:91268), Gamma-linolenic acid (CHEBI:28661), 12-HPETE (CHEBI:34145), 12-HPEPE (Wikidata Q27148022), Linoleic acid (CHEBI:17351), 12-HEPE (HMDB0010202), 15-HETE (CHEBI:63989), Alpha-linolenic acid (CHEBI:27432), Eicosapentaenoic acid (CHEBI:36006), Docosahexaenoic acids (CHEBI:36005), LXA4 (Wikidata Q27082450), LXB4 (CHEBI:6499), PGH2 (CHEBI:15554), 5-HPETE (CHEBI:91268), PGG2 (CHEBI:27647), 5-HETE (CHEBI:65341), LTA4 (CHEBI:15651)

This is the pathway: Metabolism of alpha-linolenic acid
Organism: Homo sapiens. WikiPathways WP4586.
Classified as: alpha-linolenic acid metabolic pathway; eicosanoid metabolic pathway; linoleic acid metabolic pathway

Metabolism of alpha-linolenic acid and linoleic acid to their respective acids. Both of these processes are catalyzed primarily
by FADS1 and FADS2. The conversion of arachidonic acid to prostanoids is catalysed by prostaglandin G/H synthase 2 and the conversion of arachidonic acid to lipoxins is catalysed by different types of lipoxygenases.

Diagram labels: Legend; Metabolite conversion; Catalysis; Conversion mediated by a complex or a group of protiens
References:
- Glen D. Lawrence (2010) The Fats of Life: Essential Fatty Acids in Health and Disease 978-0-8135-4677-3. ISBN 9780813546773